Gpr156 (MGI:MGI:2653880)
GO-CAM causal activity model. Organism: Mus musculus.

Other statements:
- Gpr156 (located in plasma membrane) [direct assay: PMID 12591167]